Ortholog: FAS-associated death domain protein
KEGG ortholog K02373
Symbol: FADD

## Pathways
* Platinum drug resistance (map01524)
* Apoptosis (map04210)
* Apoptosis - multiple species (map04215)
* Necroptosis (map04217)
* Toll-like receptor signaling pathway (map04620)
* NOD-like receptor signaling pathway (map04621)
* RIG-I-like receptor signaling pathway (map04622)
* Cytosolic DNA-sensing pathway (map04623)
* Toll and Imd signaling pathway (map04624)
* IL-17 signaling pathway (map04657)
* TNF signaling pathway (map04668)
* Alcoholic liver disease (map04936)
* Alzheimer disease (map05010)
* Pathways of neurodegeneration - multiple diseases (map05022)
* Pathogenic Escherichia coli infection (map05130)
* Salmonella infection (map05132)
* Chagas disease (map05142)
* Tuberculosis (map05152)
* Hepatitis C (map05160)
* Hepatitis B (map05161)
* Measles (map05162)
* Human cytomegalovirus infection (map05163)
* Influenza A (map05164)
* Human papillomavirus infection (map05165)
* Kaposi sarcoma-associated herpesvirus infection (map05167)
* Herpes simplex virus 1 infection (map05168)
* Epstein-Barr virus infection (map05169)
* Human immunodeficiency virus 1 infection (map05170)
* Pathways in cancer (map05200)

## Diseases
* Disorders of innate immunity (H02525)

## Genes in model organisms
* Homo sapiens (human): FADD
* Mus musculus (house mouse): Fadd
* Drosophila melanogaster (fruit fly): Fadd
* Rattus norvegicus (rat): Fadd
* Danio rerio (zebrafish): fadd

## References
* Chinnaiyan AM et al. FADD, a novel death domain-containing protein, interacts with the death domain of Fas and initiates apoptosis. Cell 81:505-12 (1995) PMID:7538907
* Bolze A et al. Whole-exome-sequencing-based discovery of human FADD deficiency. Am J Hum Genet 87:873-81 (2010) doi:10.1016/j.ajhg.2010.10.028
